MNXR204482: reaction in the MetaNetX namespace

Reaction: S-adenosyl-L-homocysteine + cerivastatin + O2 + NADPH = S-adenosyl-L-methionine + cerivastatin-M1 + NADP(+) + H2O2
Not balanced or not checked.

The same reaction in each source database:
- VMH CRVSM1hc: S-Adenosyl-L-homocysteine + O2 + 2 h + Nicotinamide adenine dinucleotide phosphate - reduced + cerivastatin => S-Adenosyl-L-methionine + Nicotinamide adenine dinucleotide phosphate + Hydrogen peroxide + cerivastatin-M1
